Pathway figure: Schematic Drawing of the Tocopherol Biosynthetic Pathway.The metabolic fate of GGDP is shown in detail
Paper: The Arabidopsis vitamin E pathway gene5-1 Mutant Reveals a Critical Role for Phytol Kinase in Seed Tocopherol Biosynthesis. Henry E. Valentin, et al. Plant Cell. 2006 Jan;18(1):212-224. PMC1323494, F1
Candidate Homo sapiens genes, from OCR of the figure and alias matching: CUX1, NDP, GCGR, SLC25A1

Caption: Schematic Drawing of the Tocopherol Biosynthetic Pathway.The metabolic fate of GGDP is shown in detail. Enzyme designations are shown in italicized bold text. GGDP is proposed either to be directly reduced by GGR to PDP or to serve as substrate for chlorophyll synthase to form geranylgeranyl chlorophyll a. GGR reduces geranylgeranyl chlorophyll a to form chlorophyll a. Hydrolysis of chlorophyll by the action of chlorophyllase releases phytol, which can be reassimilated through two subsequent phosphorylation reactions with phytol kinase (VTE5) catalyzing a CTP-dependent phosphorylation of free phytol. Another enzyme, phytylphosphate kinase, is proposed for the second phosphorylation reaction to obtain PDP. PDP can enter the tocopherol biosynthetic pathway, be utilized for chlorophyll biosynthesis, or enter vitamin K (phylloquinone) biosynthesis. MEP, methylerythritol phosphate pathway.
